a menaquinol (cpd43487) in ModelSEED biochemistry

Formed in:
- H2 + a menaquinone <=> a menaquinol (rxn49215)
- ProtoporphyrinogenIX + 3 a menaquinone <=> Protoporphyrin + 3 a menaquinol (rxn49791)
- Succinate + a menaquinone <=> Fumarate + a menaquinol (rxn49806)
- H2O + Methyl sulfide + a menaquinone <=> DMSO + a menaquinol (rxn49828)
- 2 H+ [inside] + H2 [inside] + a menaquinone [inside] <=> 2 H+ [outside] + a menaquinol [inside] (rxn49851)
- Formate + H+ + a menaquinone <=> CO2 + a menaquinol (rxn49853)
- NADH [inside] + 5 H+ [inside] + a menaquinone [inside] <=> NAD [inside] + 4 H+ [outside] + a menaquinol [inside] (rxn49858)
- S-Dihydroorotate + a menaquinone <=> Orotate + a menaquinol (rxn49874)
- Glycerol-3-phosphate + a menaquinone <=> Glycerone-phosphate + a menaquinol (rxn49876)
- NADH + H+ + a menaquinone <=> NAD + a menaquinol (rxn49877)
- L-Malate + a menaquinone <=> Oxaloacetate + a menaquinol (rxn49927)
- S-Adenosyl-L-methionine + a 2-demethylmenaquinol <=> S-Adenosyl-homocysteine + H+ + a menaquinol (rxn51576)
- 2 H+ + Sulfite + H2S + a menaquinone <=> H2S2O3 + a menaquinol (rxn53037)
- H2O + Sulfite + a menaquinone <=> Sulfate + a menaquinol (rxn54199)
Consumed in:
- Nitrate + a menaquinol <=> H2O + Nitrite + a menaquinone (rxn49862)
- 2 H+ [inside] + Nitrate [inside] + a menaquinol [inside] <=> H2O [inside] + 2 H+ [outside] + Nitrite [inside] + a menaquinone [inside] (rxn49864)
- 2 H+ [outside] + Nitrite [outside] + 3 a menaquinol [inside] <=> 2 H2O [outside] + NH3 [outside] + 3 a menaquinone [inside] (rxn49870)
- 2 O2 + a menaquinol <=> 2 H+ + 2 O2- + a menaquinone (rxn49873)
- DMSO [outside] + a menaquinol [inside] <=> H2O [outside] + Methyl sulfide [outside] + a menaquinone [inside] (rxn49875)
- H+ + (CH3)3NO + a menaquinol <=> H2O + (CH3)3N + a menaquinone (rxn49878)
- 2 NO + a menaquinol <=> H2O + Nitrous oxide + a menaquinone (rxn49934)
- O2 + 2 a menaquinol <=> 2 H2O + 2 a menaquinone (rxn49941)